Pathway figure: Rationale of metabolic interactions between photorespiration and S assimilation in plant leaves
Paper: Plant sulphur metabolism is stimulated by photorespiration. Cyril Abadie, et al. Commun Biol. 2019;2:379. PMC6795801, Fig. 1
Automatic matches of the figure's words to Homo sapiens gene names (unchecked): TCAP

Caption: Rationale of metabolic interactions between photorespiration and S assimilation in plant leaves. This simplified scheme shows why photorespiration could be beneficial to sulfur assimilation. Photorespiration drives the production of serine that is used to synthesize cysteine de novo. In addition, photorespiration involves C1 metabolism from which methyl-tetrahydrofolate (H4F) can be used to synthesize methionine de novo. OAS O-acetylserine, PEPC phosphoenolpyruvate carboxylase, PGA 3-phosphoglycerate, RuBP ribulose 1,5-bisphosphate, SAM S-adenosyl methionine, SMM S-methylmethionine, TCAP tricarboxylic acid pathway (“Krebs cycle”). For simplicity, the SAM-SMM cycle that can reform methionine is not shown
